RHEA:22164: globoside alpha-N-acetylgalactosaminyltransferase

Enzyme classification: EC 2.4.1.88, globoside alpha-N-acetylgalactosaminyltransferase
Equation: a globoside Gb4Cer (d18:1(4E)) + UDP-N-acetyl-alpha-D-galactosamine = a globoside Forssman (d18:1(4E)) + UDP + H(+)
Left side:
- a globoside Gb4Cer (d18:1(4E)) [N-acetyl-β-D-galactosaminyl-(1→3)-α-D-galactosyl-(1→4)-β-D-galactosyl-(1→4)-β-D-glucosylceramide]: CHEBI:18259; formula C45H79N2O23R, charge 0; SMILES *C(=O)N[C@@H](CO[C@@H]1O[C@H](CO)[C@@H](O[C@@H]2O[C@H](CO)[C@H](O[C@H]3O[C@H](CO)[C@H](O)[C@H](O[C@@H]4O[C@H](CO)[C@H](O)[C@H](O)[C@H]4NC(C)=O)[C@H]3O)[C@H](O)[C@H]2O)[C@H](O)[C@H]1O)[C@H](O)/C=C/CCCCCCCCCCCCC
- UDP-N-acetyl-alpha-D-galactosamine [UDP-N-acetyl-α-D-galactosamine(2−)]: CHEBI:67138; formula C17H25N3O17P2, charge -2; SMILES CC(=O)N[C@H]1[C@@H](OP(=O)([O-])OP(=O)([O-])OC[C@H]2O[C@@H](n3ccc(=O)[nH]c3=O)[C@H](O)[C@@H]2O)O[C@H](CO)[C@H](O)[C@@H]1O
Right side:
- a globoside Forssman (d18:1(4E)) [N-acetyl-α-D-galactosaminyl-(1→3)-N-acetyl-β-D-galactosaminyl-(1→3)-α-D-galactosyl-(1→4)-β-D-galactosyl-(1→4)-β-D-glucosylceramide]: CHEBI:18056; formula C53H92N3O28R, charge 0; SMILES *C(=O)N[C@@H](CO[C@@H]1O[C@H](CO)[C@@H](O[C@@H]2O[C@H](CO)[C@H](O[C@H]3O[C@H](CO)[C@H](O)[C@H](O[C@@H]4O[C@H](CO)[C@H](O)[C@H](O[C@H]5O[C@H](CO)[C@H](O)[C@H](O)[C@H]5NC(C)=O)[C@H]4NC(C)=O)[C@H]3O)[C@H](O)[C@H]2O)[C@H](O)[C@H]1O)[C@H](O)/C=C/CCCCCCCCCCCCC
- UDP [UDP(3−)]: CHEBI:58223; formula C9H11N2O12P2, charge -3; SMILES O=c1ccn([C@@H]2O[C@H](COP(=O)([O-])OP(=O)([O-])[O-])[C@@H](O)[C@H]2O)c(=O)[nH]1
- H(+) [hydron]: CHEBI:15378; formula H, charge 1; SMILES [H+]
Reaction SMILES (left to right): *C(=O)N[C@@H](CO[C@@H]1O[C@H](CO)[C@@H](O[C@@H]2O[C@H](CO)[C@H](O[C@H]3O[C@H](CO)[C@H](O)[C@H](O[C@@H]4O[C@H](CO)[C@H](O)[C@H](O)[C@H]4NC(C)=O)[C@H]3O)[C@H](O)[C@H]2O)[C@H](O)[C@H]1O)[C@H](O)/C=C/CCCCCCCCCCCCC.CC(=O)N[C@H]1[C@@H](OP(=O)([O-])OP(=O)([O-])OC[C@H]2O[C@@H](N3C=CC(=O)NC3=O)[C@H](O)[C@@H]2O)O[C@H](CO)[C@H](O)[C@@H]1O>>*C(=O)N[C@@H](CO[C@@H]1O[C@H](CO)[C@@H](O[C@@H]2O[C@H](CO)[C@H](O[C@H]3O[C@H](CO)[C@H](O)[C@H](O[C@@H]4O[C@H](CO)[C@H](O)[C@H](O[C@H]5O[C@H](CO)[C@H](O)[C@H](O)[C@H]5NC(C)=O)[C@H]4NC(C)=O)[C@H]3O)[C@H](O)[C@H]2O)[C@H](O)[C@H]1O)[C@H](O)/C=C/CCCCCCCCCCCCC.O=C1C=CN([C@@H]2O[C@H](COP(=O)([O-])OP(=O)([O-])[O-])[C@@H](O)[C@H]2O)C(=O)N1.[H+]
Status: approved, chemically balanced.
Gene Ontology function: GO:0047277 globoside alpha-N-acetylgalactosaminyltransferase activity
Cross-references: MetaCyc 2.4.1.88-RXN; KEGG R04182
Specific form of: a globoside Gb4Cer + UDP-N-acetyl-alpha-D-galactosamine = a globoside IV3GalNAc-Gb4Cer + UDP + H(+) (RHEA:56568)

Enzymes curated in Swiss-Prot (2 proteins, 2 organisms):
- Canis lupus familiaris (Dog) (Canis familiaris): GBGT1, Globoside alpha-1,3-N-acetylgalactosaminyltransferase 1 (Q95158; physiological direction left-to-right; experimental; PMID:8855242)
- Mus musculus (Mouse): Gbgt1, Globoside alpha-1,3-N-acetylgalactosaminyltransferase 1 (Q8VI38; physiological direction left-to-right; by similarity)

Literature: PMID:8855242, PMID:12626391, PMID:4823436
